# hsa-miR-548j-3p

Organism: Homo sapiens
Source: miRTarBase
Content: experimentally tested microRNA to target interactions; genes are those of the organism named

Weak evidence from HITS-CLIP, PMID 19536157 (12):
- G2E3 (G2/M-phase specific E3 ubiquitin protein ligase)
- PPIP5K2 (diphosphoinositol pentakisphosphate kinase 2)
- PKIA (cAMP-dependent protein kinase inhibitor alpha)
- ZNF460 (zinc finger protein 460)
- CCBE1 (collagen and calcium binding EGF domains 1)
- ZNF749 (zinc finger protein 749)
- WTIP (WT1 interacting protein)
- SNX12 (sorting nexin 12)
- TMLHE (trimethyllysine hydroxylase, epsilon)
- DGKE (diacylglycerol kinase epsilon)
- LAMTOR1 (late endosomal/lysosomal adaptor, MAPK and MTOR activator 1)
- CKS2 (CDC28 protein kinase regulatory subunit 2)

Weak evidence from HITS-CLIP, PMID 21572407 (1):
MRPS10

Weak evidence from HITS-CLIP, PMID 23313552 (20):
- ZNF574 (zinc finger protein 574)
- RPL10A (ribosomal protein L10a)
- TRIM45 (tripartite motif containing 45)
- DGS2 (DiGeorge syndrome/velocardiofacial syndrome complex 2)
- ELAPOR1 (endosome-lysosome associated apoptosis and autophagy regulator 1)
- MRO (maestro)
- SCIMP (SLP adaptor and CSK interacting membrane protein)
- TOR1AIP2 (torsin 1A interacting protein 2)
- NHLRC2 (NHL repeat containing 2)
- TJP1 (tight junction protein 1)
- MAP3K1 (mitogen-activated protein kinase kinase kinase 1)
- KCNJ15 (potassium inwardly rectifying channel subfamily J member 15)
- HHIP (hedgehog interacting protein)
- HYCC2 (hyccin PI4KA lipid kinase complex subunit 2)
- LONRF3 (LON peptidase N-terminal domain and ring finger 3)
- RSRC1 (arginine and serine rich coiled-coil 1)
- SEMA4D (semaphorin 4D)
- XRN2 (5'-3' exoribonuclease 2)
- SOAT1 (sterol O-acyltransferase 1)
- ZFHX3 (zinc finger homeobox 3)

Weak evidence from HITS-CLIP, PMID 23824327 (80):
ADAM17 AMPD3 ANAPC16 ARLN ASAP2 ASH1L ATF6B BTBD3 CCDC117 CCDC158 CD300LD-AS1 CD59 CDC14B CDKL2 CLN8 CLNK CTDSPL2 CTNNA3 CXCR5 EMP2 ENAH ESR1 ETV3 FAXC FDX1
FUNDC2 GBP6 GGCX GIN1 GMPR GRIK4 HINT1 IFT56 IGF2BP1 INTU KCNK10 KDM5A LIMD1 LMBR1 LNPK MEF2C MICA NHSL1 NUDCD3 NUDT21 OXSR1 PDCD4 PDGFRA PGM2 PKN2
PLXNA4 PNRC1 PPP2R5E PSPC1 RESF1 RNF2 SERBP1 SIX4 SLC25A11 SLCO3A1 SPATS2L STX4 SUB1 SYT2 TCF24 TRMT9B UFM1 UNC93A VCAM1 VDR XKR6 ZBTB10 ZIC2 ZNF280B ZNF566
ZNF581 ZNF583 ZNF608 ZNF99 ZYG11B

Weak evidence from HITS-CLIP, PMID 24906430 (2):
- ATP9A (ATPase phospholipid transporting 9A)
- ZRANB1 (zinc finger RANBP2-type containing 1)

Weak evidence from HITS-CLIP, PMID 27418678 (6):
- GNPTAB (N-acetylglucosamine-1-phosphate transferase subunits alpha and beta)
- IGSF9 (immunoglobulin superfamily member 9)
- KIF1B (kinesin family member 1B)
- KLHDC10 (kelch domain containing 10)
- MAPKAPK5 (MAPK activated protein kinase 5)
- ZNF607 (zinc finger protein 607)

Weak evidence from PAR-CLIP, PMID 20371350 (21):
- ARID1A (AT-rich interaction domain 1A)
- ATF7IP (activating transcription factor 7 interacting protein)
- DDX21 (DExD-box helicase 21)
- DEPDC1B (DEP domain containing 1B)
- EIF2S2 (eukaryotic translation initiation factor 2 subunit beta)
- GRB2 (growth factor receptor bound protein 2)
- GSKIP (GSK3B interacting protein)
- HOXA9 (homeobox A9)
- KHSRP (KH-type splicing regulatory protein)
- MKNK2 (MAPK interacting serine/threonine kinase 2)
- MPZL1 (myelin protein zero like 1)
- MTMR3 (myotubularin related protein 3)
- NRBF2 (nuclear receptor binding factor 2)
- OTUD4 (OTU deubiquitinase 4)
- PHF19 (PHD finger protein 19)
- PSAT1 (phosphoserine aminotransferase 1)
- RPS16 (ribosomal protein S16)
- SKI (SKI proto-oncogene)
- TENT4A (terminal nucleotidyltransferase 4A)
- TGFBR3 (transforming growth factor beta receptor 3)
- TMEM64 (transmembrane protein 64)

Weak evidence from PAR-CLIP, PMID 21572407 (31):
SPPL3, GTF2B, ZSCAN12, ARK2N, ALG1, SNCB, MTF2, MOB1B, CBFB, RGPD4, MFAP3, TSPAN3, SYNCRIP, DYNC1LI2, TVP23C, RAB5IF, SLC35D1, ZNF829, PDZD8, ARF1, YY2, GPC4, RECK, DAZAP1, SLC25A43,
FHIP2A, VEZF1, CNIH1, SPC25, TM7SF3, LLGL2

Weak evidence from PAR-CLIP, PMID 22012620 (22):
FANCC HAS3 ADSS2 CABLES1 COL4A3 TRUB1 RASGEF1A TMSB4X PTBP3 TRIM72 MGARP ERI1 SAR1B TMEM18 ELK3 MKRN3 SEMA4F FBLN2 ZNF100 TBC1D22B ICOSLG ZNF81

Weak evidence from PAR-CLIP, PMID 22100165 (39):
ABHD2, ACSL3, ADAMTS5, CCDC9B, CD1D, CHMP1B, COA8, CRNKL1, DENND4C, DNAAF3, EXD2, EXOC2, FOXN2, FRMD5, GABRB3, GJD3, GPC5, GSR, HAUS6, HSBP1, HSPA14, ILDR1, IMP3, LMAN1, MTPAP,
P2RY10, PALM2AKAP2, PGK1, PTPRG, RABIF, RCC2, SNAI2, ST6GAL2, TEX55, TMCC3, TNFAIP3, TNFSF15, ZC3HAV1L, ZNF207

Weak evidence from PAR-CLIP, PMID 22291592 (1):
- ZNF652 (zinc finger protein 652)

Weak evidence from PAR-CLIP, PMID 23446348 (17):
AMER1 BCAT1 EIF1AX FBXL13 HES7 HMGN2 ID4 MRGBP MYBPC1 MYO6 NHLRC3 PSMA2 PURA RARB SSU72 YES1 ZNF620

Weak evidence from PAR-CLIP, PMID 23592263 (21):
IER2, SOX4, TM9SF3, RHOB, SKIL, CDKN1B, UGCG, M6PR, BMAL1, TSC22D2, FEM1C, NEK7, KANSL1, IGF2BP3, SUZ12, WEE1, POGK, GRK2, HSPA5, ABCE1, SLC71A2

Weak evidence from PAR-CLIP, PMID 24398324 (3):
CELSR3, HSPA1B, KRAS

Weak evidence from PAR-CLIP, PMID 26701625 (4):
GATM, HMGB1, PHF12, SLC16A1

Weak evidence from PAR-CLIP, PMID 27292025 (12):
CAMLG, CAPZA1, CNNM3, HCFC1, IL6R, PF4, PHAF1, PHB2, PTPRB, RIMS4, SUGT1, TRIM35
